MNXR168668: reaction in the MetaNetX namespace

Reaction: a fatty acid + N-acyl-sn-glycero-3-phosphoethanolamine = N,1-diacyl-sn-glycero-3-phosphoethanolamine + H2O
Not balanced or not checked.
Compounds:
- a fatty acid (MNXM1371144; chebi:28868), CO2*, charge -1, SMILES [*]C(=O)[O-]
- N-acyl-sn-glycero-3-phosphoethanolamine (MNXM147190; chebi:85225), C6H12NO7P*, charge -1, SMILES [*]C(=O)NCCOP(=O)([O-])OC[C@H](O)CO
- N,1-diacyl-sn-glycero-3-phosphoethanolamine (MNXM728660; chebi:85216), C7H11NO8P*2, charge -1, SMILES [*]C(=O)NCCOP(=O)([O-])OC[C@H](O)COC([*])=O
- H2O (WATER; mnx:WATER), H2O, charge 0, SMILES [H]O[H]

The same reaction in each source database:
- Rhea 45420: N,1-diacyl-sn-glycero-3-phosphoethanolamine + H2O = N-acyl-sn-glycero-3-phosphoethanolamine + a fatty acid + H(+)
